Organism: Salmonella gallinarum (strain 287/91 / NCTC 13346)

Member: Acyl carrier protein, gene acpP (SG1926), UniProt B5RBA6
  Location: Cytoplasm
  Function: Carrier of the growing fatty acid chain in fatty acid biosynthesis.
  Evidence for the pathway: by sequence model
Member: 3-hydroxydecanoyl-[acyl-carrier-protein] dehydratase, gene fabA (SG0957), UniProt B5R6C0, EC 4.2.1.59, 5.3.3.14
  a (3R)-hydroxyacyl-[ACP] = a (2E)-enoyl-[ACP] + H2O [RHEA:13097]
  (3R)-hydroxydecanoyl-[ACP] = (2E)-decenoyl-[ACP] + H2O [RHEA:41860]
  (2E)-decenoyl-[ACP] = (3Z)-decenoyl-[ACP] [RHEA:23568]
  Location: Cytoplasm
  Evidence for the pathway: by sequence model

Pathway: fatty acid biosynthesis (lipid metabolism) in Salmonella gallinarum (strain 287/91 / NCTC 13346).
